Reaction: H2O + Benzyloxycarbonyl-Ala-Ala-p-nitroanilide <-> Ala-p-nitroanilide + Benzyloxycarbonyl-Ala (SABIO-RK)
MetaNetX Reaction: MNXR132277